Possible Homo sapiens genes, matched automatically to the figure's text: CD44, PATJ, PALS1, MTOR, TSC1, AMOT, RHEB, TSC2, MST1, LATS1, LATS2, CDH1, SAV1, CTNNB1, DCAF1, MYC, LIN28B

Caption: A model of the NF2/merlin signaling pathway. Merlin is involved in contact inhibition by interacting with many membrane-associated proteins such as CD44 [,], the angiomotin (AMOT) –Patj–Pals1 complex [], E-cadherin–α-catenin [,], and actin fibers. A loss of merlin expression disrupts cancer-related signaling through the Hippo and mTOR pathways. Merlin is also localized in the nucleus where it binds to and inhibits E3 ubiquitin ligase CRL4DCAF1, which promotes LATS1/2 degradation [,], and RNA-binding protein Lin28B, which suppresses let-7 miRNAs that are involved in the silencing of oncogenes such as MYC and RAS []. TJ: tight junction; AJ: adherens junction; ZO-1: Zonula occludens-1; AMOT: angiomotin; mTOR: mechanistic target of rapamycin; TSC1/2: tuberous sclerosis complex 1/2; Rheb: Ras homolog enriched in brain; Sav1: Salvador Family WW Domain Containing Protein 1; Mst1/2: mammalian Ste20-like kinase 1/2; Mob: Mps one binder kinase activator-like protein; YAP: yes-associated protein 1; TAZ: WW domain-containing transcription regulator 1; CRL4: Cullin-RING ubiquitin ligase 4; DCAF1: DDB1- and CUL4-associated factor 1; LATS1/2: large tumor suppressor kinase 1/2; TEAD: TEA domain transcription factor; Lin28B: lin-28 homolog B.
Paper: NF2/Merlin Inactivation and Potential Therapeutic Targets in Mesothelioma. Tatsuhiro Sato, et al. Int J Mol Sci. 2018 Apr;19(4):988. PMC5979333, Figure 2
Pathway figure: The NF2/merlin signaling pathway
